Regulator: MFGE8
Type: protein
Organism: Homo sapiens
Identifier: Q08431
Protein name: Lactadherin

Targets:
MFGE8 increases the expression of GRK2 (indirect). PMID 22634615
MFGE8 up-regulates the activity of STAT3 (indirect). PMID 21901532
MFGE8 down-regulates Fibrosis (phenotype) (indirect). PMID 31958465
MFGE8 down-regulates the activity of NfKb-p65/p50 (complex) (indirect). PMID 19020771
MFGE8 down-regulates the activity of p38 (protein family) (indirect). PMID 19020771
MFGE8 up-regulates the activity of Av/b3 integrin (complex) by binding. PMID 31958465
MFGE8 up-regulates the activity of Av/b5 integrin (complex) by binding. PMID 31958465
MFGE8 increases the expression of SOCS3 by transcriptional regulation (indirect). PMID 21901532
MFGE8 represses the expression of IL1B by transcriptional regulation (indirect). PMID 23454767
MFGE8 represses the expression of TNF by transcriptional regulation (indirect). PMID 22114683